Poxvirus-CRMB inhibition of TNF signaling pathway (Human-Poxvirus)
GO-CAM causal activity model. Organism: Homo sapiens, Variola virus human/India/Ind3/1967.

Activities in causal order:
1. tumor necrosis factor receptor activity, enabled by OPG002 [direct assay: PMID 16581912]
   input: TNF [PMID 16581912]
   occurs in: extracellular region [PMID 16581912]
   directly negatively regulates (-) step 2 (TNF cytokine activity) [direct assay: PMID 16581912]

2. cytokine activity, enabled by TNF [direct assay: PMID 10748004]
   input: TNFRSF1A [PMID 18061162]
   occurs in: extracellular region [PMID 23552949]
   part of: antiviral innate immune response [PMID 11773383]
   directly positively regulates (+) step 3 (TNFRSF1A tumor necrosis factor receptor activity) [direct assay: PMID 18061162]

3. tumor necrosis factor receptor activity, enabled by TNFRSF1A [author statement supported by traceable reference: PMID 2158863]
   input: TRADD [PMID 7758105]
   occurs in: plasma membrane [PMID 1698610]
   part of: tumor necrosis factor-mediated signaling pathway [PMID 24966471]
   directly positively regulates (+) step 4 (TRADD protein-macromolecule adaptor activity) [direct assay: PMID 7758105]

4. protein-macromolecule adaptor activity, enabled by TRADD [direct assay: PMID 7758105]
   input: TRAF2 [PMID 8565075]; FADD [PMID 8565075]
   occurs in: cytoplasmic side of plasma membrane [PMID 7758105]
   part of: tumor necrosis factor-mediated signaling pathway [PMID 7758105]
   directly positively regulates (+) step 6 (FADD protein-macromolecule adaptor activity) [direct assay: PMID 8565075]; step 5 (TRAF2 protein-macromolecule adaptor activity) [direct assay: PMID 8565075]

5. protein-macromolecule adaptor activity, enabled by TRAF2 [direct assay: PMID 8565075]
   occurs in: cytoplasmic side of plasma membrane [PMID 8565075]
   part of: non-canonical NF-kappaB signal transduction [PMID 8565075]

6. protein-macromolecule adaptor activity, enabled by FADD [direct assay: PMID 8565075]
   occurs in: cytoplasmic side of plasma membrane [PMID 8565075]
   part of: apoptotic signaling pathway [PMID 8565075]

Gene products: FADD, OPG002, TNF, TNFRSF1A, TRADD, TRAF2